galnt2 (ZFIN:ZDB-GENE-041111-110)
GO-CAM causal activity model. Organism: Danio rerio.

Annotated activities:
- galnt2 acts causally upstream of or within fin regeneration [PMID 28871129]
- galnt2 acts causally upstream of or within regulation of bone mineralization [PMID 29093022]